One subsystem of Kim2021 - Development of a Genome-Scale Metabolic Model and Phenome Analysis of the Probiotic Escherichia coli Strain Nissle 1917 (BioModels BIOMD0000001062), a genome-scale metabolic model of Escherichia coli: 26 reactions and 43 genes.
The model assigns no subsystems; reactions are grouped by the KEGG pathway of their KEGG reaction, so a group may be only a fragment of its pathway.

1. Acetaldehyde dehydrogenase (acetylating), EC 1.2.1.10
   Acetaldehyde + NAD+ + CoA <=> NADH + Acetyl-CoA + H+  (cytosol)
   Genes: adhE

2. Phosphotransacetylase, EC 2.3.1.8
   Acetyl-CoA + Phosphate <=> Acetyl phosphate + CoA  (cytosol)
   Genes: pta or eutD

3. Acetate kinase, EC 2.7.2.15, 2.7.2.1
   Acetate + ATP <=> Acetyl phosphate + ADP  (cytosol)
   Genes: ackA or tdcD

4. Acetyl-CoA carboxylase, EC 6.4.1.2
   Acetyl-CoA + ATP + Bicarbonate => Malonyl CoA + ADP + H+ + Phosphate  (cytosol)
   Genes: accD and accB and accC and accA

5. Malate synthase, EC 2.3.3.9
   Acetyl-CoA + Glyoxylate + H2O => CoA + H+ + L-Malate  (cytosol)
   Genes: aceB or glcB

6. Malic enzyme (NAD), EC 1.1.1.38, 1.1.1.39
   L-Malate + NAD+ => CO2 + NADH + Pyruvate  (cytosol)
   Genes: maeA

7. Pyruvate formate lyase, EC 2.3.1.54
   CoA + Pyruvate => Acetyl-CoA + Formate  (cytosol)
   Genes: (pflA and tdcE) or (pflD and pflC)

8. 2-isopropylmalate synthase, EC 2.3.3.13
   3-Methyl-2-oxobutanoate + Acetyl-CoA + H2O => 3-Carboxy-3-hydroxy-4-methylpentanoate + CoA + H+  (cytosol)
   Genes: leuA

9. Acetyl-CoA C-acetyltransferase, EC 2.3.1.9
   2 Acetyl-CoA <=> Acetoacetyl-CoA + CoA  (cytosol)
   Genes: atoB or fadI or fadA

10. Phosphoenolpyruvate synthase, EC 2.7.9.2
   ATP + H2O + Pyruvate => AMP + 2 H+ + Phosphoenolpyruvate + Phosphate  (cytosol)
   Genes: ppsA

11. Pyruvate kinase, EC 2.7.1.40
   ADP + H+ + Phosphoenolpyruvate => ATP + Pyruvate  (cytosol)
   Genes: pykA or pykF

12. D-lactate dehydrogenase, EC 1.1.1.28
   D-Lactate + NAD+ <=> H+ + NADH + Pyruvate  (cytosol)
   Genes: ldhA

13. Phosphoenolpyruvate carboxylase, EC 4.1.1.31
   CO2 + H2O + Phosphoenolpyruvate => H+ + Oxaloacetate + Phosphate  (cytosol)
   Genes: ppc

14. Phosphoenolpyruvate carboxykinase, EC 4.1.1.49
   ATP + Oxaloacetate => Phosphoenolpyruvate + ADP + CO2  (cytosol)
   Genes: pck

15. Malate dehydrogenase, EC 1.1.1.37, 1.1.1.299
   L-Malate + NAD+ <=> H+ + NADH + Oxaloacetate  (cytosol)
   Genes: mdh

16. Oxaloacetate decarboxylase, EC 4.1.1.3, 1.1.1.38, 1.1.1.40
   H+ + Oxaloacetate => CO2 + Pyruvate  (cytosol)
   Genes: eda

17. Fumarase, EC 4.2.1.2
   Fumarate + H2O <=> L-Malate  (cytosol)
   Genes: fumA or fumB or fumC

18. Malic enzyme (NADP), EC 1.1.1.40
   L-Malate + NADP+ => CO2 + NADPH + Pyruvate  (cytosol)
   Genes: maeB

19. (S)-Malate:(acceptor) oxidoreductase, EC 1.1.5.4
   FAD + L-Malate => FADH2 + Oxaloacetate  (cytosol)
   Genes: mqo

20. Aldehyde dehydrogenase (acetaldehyde, NADP), EC 1.2.1.4, 1.2.1.-, 1.2.1.5
   Acetaldehyde + H2O + NADP+ => Acetate + 2 H+ + NADPH  (cytosol)
   Genes: aldB or yqhD or yghA or ybbO or ahr

21. Glyoxalase III, EC 4.2.1.130
   H2O + Methylglyoxal => H+ + D-Lactate  (cytosol)
   Genes: hchA

22. L-Lactaldehyde:NADP+ 1-oxidoreductase, EC 1.1.1.283, 1.2.1.49
   H+ + Methylglyoxal + NADPH => L-Lactaldehyde + NADP+  (cytosol)

23. Lactaldehyde dehydrogenase, EC 1.2.1.22
   H2O + L-Lactaldehyde + NAD+ => L-Lactate + 2 H+ + NADH  (cytosol)
   Genes: aldA

24. D-Lactaldehyde:NAD+ 1-oxidoreductase, EC 1.1.1.79, 1.1.1.78
   H+ + Methylglyoxal + NADH => D-Lactaldehyde + NAD+  (cytosol)
   Genes: gldA

25. Lactoylglutathione lyase, EC 4.4.1.5
   Reduced glutathione + Methylglyoxal => (R)-S-Lactoylglutathione  (cytosol)
   Genes: gloA

26. Hydroxyacylglutathione hydrolase, EC 3.1.2.6
   H2O + (R)-S-Lactoylglutathione => Reduced glutathione + H+ + D-Lactate  (cytosol)
   Genes: gloB

Genes: adhE, pck, maeA, pykA, pykF, pflA, tdcE, pflD, pflC, pta, eutD, ackA, tdcD, ppsA, aldB, yqhD, yghA, ybbO, ahr, mdh, fumA, fumB, fumC, accD, accB, accC, accA, gloA, eda, ppc, aceB, glcB, maeB, leuA, aldA, hchA, gloB, atoB, fadI, fadA, ldhA, gldA, mqo

Subsystem: Pyruvate metabolism